Reaction: H2O + Benzyloxycarbonyl-Phe-Leu-p-nitroanilide <-> 4-Nitroaniline + Benzyloxycarbonyl-Phe-Leu (SABIO-RK)

Bacillus subtilis: subtilisin (EC 3.4.21.62).
  - Benzyloxycarbonyl-Phe-Leu-p-nitroanilide + H2O => Benzyloxycarbonyl-Phe-Leu + 4-Nitroaniline; rate law Michaelis-Menten; pH 8.5, 25 °C; kcat 0.0012 s^-1, Km(Benzyloxycarbonyl-Phe-Leu-p-nitroanilide) 6.05e-07 M, kcat/Km(Benzyloxycarbonyl-Phe-Leu-p-nitroanilide) 1700 M^-1 s^-1